Graphical representation of the potential apoptotic pathway induced by the Human-RPSA siRNA in late (DLD-1) stage colorectal cancer cell
Knock-down of LRP/LR influences signalling pathways in late-stage colorectal carcinoma cells. Leila Vania, et al. BMC Cancer. 2021;21:392. PMC8035741, F5

Graphical representation of the potential apoptotic pathway induced by the Human-RPSA siRNA in late (DLD-1) stage colorectal cancer cell. Under normal conditions, TRF-1 and TRF-2 binds to telomeres and negatively regulates telomere length by forming the t-loop structure at the ends of chromosomes to mask the G-rich overhang. Upon siRNA-mediated knock-down of LRP/LR, TRF-2 protein expression levels are decreased, leaving the ends of chromosomes exposed and free to fuse with each other, which can lead to genetic instability. The knock-down of LRP/LR was also found to decrease telomerase activity and hTERT expression levels, causing progressive telomere shortening and the inactivation of the telomere capping function, further contributing to chromosomal end fusion and genetic instability. This leads to the G-rich overhang being exposed and recognised as a double stranded break by γH2AX. This results in the activation of the DNA damage response pathway whereby ATM kinase activated p53. This leads to the activation of several other pro-apoptotic proteins as well as the inactivation of anti-apoptotic proteins, ultimately leading to apoptotic induction

Candidate Homo sapiens genes, from OCR of the figure and alias matching: POP1, BNIP1, BAX, ATM, H2AX, CTNNB1, PDCD4
